Glycan: GM3-de-N-Ac
KEGG glycan G00593
Also called: (Gal)1 (Glc)1 (Neu)1 (Cer)1

## Properties
  Mass: 573.5 (Cer)
  Composition: (Gal)1 (Glc)1 (Neu)1 (Cer)1

## Classification
  Cancer-associated carbohydrates [br08441.html] > Glycosphingolipid
